Protoheme biosynthesis in Shouchella clausii (strain KSM-K16) (Alkalihalobacillus clausii)

Class: Porphyrin-containing compound metabolism

Member: Coproheme decarboxylase, gene chdC (ABC3912), UniProt Q5WB17, EC 1.3.98.5
  Fe-coproporphyrin III + 2 H2O2 + 2 H(+) => heme b + 2 CO2 + 4 H2O [RHEA:56516]
  Fe-coproporphyrin III + H2O2 + H(+) => harderoheme III + CO2 + 2 H2O [RHEA:57940]
  harderoheme III + H2O2 + H(+) => heme b + CO2 + 2 H2O [RHEA:57944]
  Cofactors: Fe-coproporphyrin III
  Function: Involved in coproporphyrin-dependent heme b biosynthesis. Catalyzes the decarboxylation of Fe-coproporphyrin III (coproheme) to heme b (protoheme IX), the last step of the pathway. The reaction occurs in a stepwise manner with a three-propionate intermediate.
  Evidence for the pathway: by sequence model
Member: Coproporphyrin III ferrochelatase, gene cpfC (ABC1539), UniProt Q5WHT1, EC 4.99.1.9
  coproporphyrin III + Fe(2+) => Fe-coproporphyrin III + 2 H(+) [RHEA:49572]
  Location: Cytoplasm
  Evidence for the pathway: by sequence model
